Arid5b: innate immunity interactions
Curated in InnateDB. Organism: Mus musculus.

Arid5b interacts with Cebpd (physical association; Arid5b dna). chromatin immunoprecipitation array, macrophage, bone marrow, PMID 19270711